Pathway figure: Abscisic acid in regulating ripening and quality of strawberry, a model non-climacteric fruit
Paper: Roles of abscisic acid in regulating ripening and quality of strawberry, a model non-climacteric fruit. Bai-Jun Li, et al. Hortic Res. 2022;9:uhac089. PMC9252103, F2

Caption: ABA signaling in A. thaliana and strawberry fruit. a Model of ABA signaling pathway in A. thaliana. The PYR/PYL/RCAR-PP2C-SnRK2 signaling module is conserved in land plants [, ]. There are 14 Pyr1 and Pyl1-Pyl13 genes in the Arabidopsis genome. Their proteins change conformation when they perceive ABA and bind to group A type 2 C protein phosphatases (PP2Cs, which negatively regulate ABA signaling. This leads to activation (de-repression) of downstream genes encoding SnRK2 kinases, resulting in the upregulation of transcription factors, ion channels, etc. [, ]. b ABA signaling pathways involved in strawberry fruit ripening. Based on current reports, there are two ABA signaling pathways, including ABA-PYR-PP2C plus others and ABA-CHLH/ABAR plus others, that participate in regulating strawberry fruit ripening [, , –]. Different SnRK2 kinases can play contrasting roles in the ABA signaling pathway. For example, FaSnRK2.6 negatively regulates strawberry fruit ripening, whereas AtSnRK2s play a positive role in the ABA signaling pathway in Arabidopsis. Additionally, when ABA signaling is blocked, a feedback loop is activated, which upregulates NCED expression to enhance ABA accumulation in strawberry fruit. The red and blue arrows and green line terminating in a rectangle represent activation, biosynthesis, and inhibition, respectively. The red double-headed arrows indicate a physical interaction between two proteins. Perception is indicated by a red line terminating in a solid circle. The gray dashed line indicates blocking of the ABA signaling pathway in strawberry fruit. ABA, abscisic acid; NCED, 9-cis-epoxycarotenoid dioxygenase; PYR, pyrabactin resistance; PYL, PYR-like; RCAR, regulatory components of the ABA receptors; PP2C, type 2C protein phosphatases; SnRK2, subfamily 2 of SNF1-related kinases; ABF, ABRE-binding factor; ABRE, ABA responsive element binding protein; CHLH/ABAR, magnesium-PROTOPORPHYRIN IX chelatase H subunit; WRKY40, tryptophan-arginine-lysine-tyrosine 40; ABI4, ABSCISIC ACID-INSENSITIVE 4; ABI5, ABSCISIC ACID-INSENSITIVE 5; MRLK47, FERONIA/FER-like receptor kinase 47; SigE, sigma factor E; RIPK1, red-initial protein kinase 1.
